One subsystem of OptFlux repository model iTZ479, a genome-scale metabolic model of Thermotoga maritima MSB8: 2 reactions and 2 genes.

1. Biotin synthase
   Dethiobiotin + 2 Sulfur → Biotin + Hydrogen sulfide  (cytoplasm)
   Genes: TM_1269

2. biotin-[acetyl-CoA-carboxylase] ligase, EC 6.2.1.11, 6.3.4.10, 6.3.4.11
   ATP + Biotin + H+ → Biotinyl-5'-AMP + Diphosphate  (cytoplasm)
   Genes: TM_0224

Subsystem: Biotin Biosynthesis